Pathway: pentose phosphate pathway
Organism: Cellvibrio japonicus (strain Ueda107) (Pseudomonas fluorescens subsp. cellulosa)

Class: Carbohydrate degradation

Sub-pathway: D-glyceraldehyde 3-phosphate and beta-D-fructose 6-phosphate from D-ribose 5-phosphate and D-xylulose 5-phosphate (non-oxidative stage)
Step 2 of 3: Transaldolase, gene tal (CJA_1489), UniProt B3PDM9, EC 2.2.1.2
  D-sedoheptulose 7-phosphate + D-glyceraldehyde 3-phosphate = D-erythrose 4-phosphate + beta-D-fructose 6-phosphate [RHEA:17053]
  Location: Cytoplasm
  Function: Transaldolase involved in the non-oxidative phase in the pentose phosphate pathway. Catalyzes the reversible conversion of sedoheptulose-7-phosphate and D-glyceraldehyde 3-phosphate into erythrose-4-phosphate and beta-D-fructose 6-phosphate. Transaldolase is important for the balance of metabolites in the pentose-phosphate pathway.
  Evidence for the pathway: by sequence model
